Possible Homo sapiens genes, matched automatically to the figure's text: ISCA1, GLG1, TCF23, ISCA2

Caption: The yeast’s endogenous glycogen-metabolic pathway (grey box) was removed and varying components of the starch-biosynthetic pathway from Arabidopsis (green box) was introduced. The deregulated mutant of ADPglucose pyrophosphorylase (AGPase) from E. coli was used for the supply of ADPglucose. For details of the constructs see .DOI: http://dx.doi.org/10.7554/eLife.15552.003
Paper: Recreating the synthesis of starch granules in yeast. Barbara Pfister, et al. eLife. 2016;5:e15552. PMC5119888, F1
Pathway figure: Workflow of the S.cerevisiae system
